Hierarchy: ICD-10 International Classification of Diseases (part 1 of 14)
KEGG BRITE hierarchy br08410

1. Certain infectious and parasitic diseases (A00-B99)
A00-A09  Intestinal infectious diseases
  A00  Cholera
    A00.0  Cholera due to Vibrio cholerae 01, biovar cholerae
    A00.1  Cholera due to Vibrio cholerae 01, biovar eltor
    A00.9  Cholera, unspecified
  A01  Typhoid and paratyphoid fevers
    A01.0  Typhoid fever
    A01.1  Paratyphoid fever A
    A01.2  Paratyphoid fever B
    A01.3  Paratyphoid fever C
    A01.4  Paratyphoid fever, unspecified
  A02  Other salmonella infections
    A02.0  Salmonella enteritis
    A02.1  Salmonella sepsis
    A02.2  Localized salmonella infections
    A02.8  Other specified salmonella infections
    A02.9  Salmonella infection, unspecified
  A03  Shigellosis
    A03.0  Shigellosis due to Shigella dysenteriae
    A03.1  Shigellosis due to Shigella flexneri
    A03.2  Shigellosis due to Shigella boydii
    A03.3  Shigellosis due to Shigella sonnei
    A03.8  Other shigellosis
    A03.9  Shigellosis, unspecified
  A04  Other bacterial intestinal infections
    A04.0  Enteropathogenic Escherichia coli infection
    A04.1  Enterotoxigenic Escherichia coli infection
    A04.2  Enteroinvasive Escherichia coli infection
    A04.3  Enterohaemorrhagic Escherichia coli infection
    A04.4  Other intestinal Escherichia coli infections
    A04.5  Campylobacter enteritis
    A04.6  Enteritis due to Yersinia enterocolitica
    A04.7  Enterocolitis due to Clostridium difficile
    A04.8  Other specified bacterial intestinal infections
    A04.9  Bacterial intestinal infection, unspecified
  A05  Other bacterial foodborne intoxications, not elsewhere classified
    A05.0  Foodborne staphylococcal intoxication
    A05.1  Botulism
    A05.2  Foodborne Clostridium perfringens [Clostridium welchii] intoxication
    A05.3  Foodborne Vibrio parahaemolyticus intoxication
    A05.4  Foodborne Bacillus cereus intoxication
    A05.8  Other specified bacterial foodborne intoxications
    A05.9  Bacterial foodborne intoxication, unspecified
  A06  Amoebiasis
    A06.0  Acute amoebic dysentery
    A06.1  Chronic intestinal amoebiasis
    A06.2  Amoebic nondysenteric colitis
    A06.3  Amoeboma of intestine
    A06.4  Amoebic liver abscess
    A06.5  Amoebic lung abscess
    A06.6  Amoebic brain abscess
    A06.7  Cutaneous amoebiasis
    A06.8  Amoebic infection of other sites
    A06.9  Amoebiasis, unspecified
  A07  Other protozoal intestinal diseases
    A07.0  Balantidiasis
    A07.1  Giardiasis [lambliasis]
    A07.2  Cryptosporidiosis
    A07.3  Isosporiasis
    A07.8  Other specified protozoal intestinal diseases
    A07.9  Protozoal intestinal disease, unspecified
  A08  Viral and other specified intestinal infections
    A08.0  Rotaviral enteritis
    A08.1  Acute gastroenteropathy due to Norwalk agent
    A08.2  Adenoviral enteritis
    A08.3  Other viral enteritis
    A08.4  Viral intestinal infection, unspecified
    A08.5  Other specified intestinal infections
  A09  Other gastroenteritis and colitis of infectious and unspecified origin
    A09.0  Other and unspecified gastroenteritis and colitis of infectious origin
    A09.9  Gastroenteritis and colitis of unspecified origin
A15-A19  Tuberculosis
  A15  Respiratory tuberculosis, bacteriologically and histologically confirmed
    A15.0  Tuberculosis of lung, confirmed by sputum microscopy with or without culture
    A15.1  Tuberculosis of lung, confirmed by culture only
    A15.2  Tuberculosis of lung, confirmed histologically
    A15.3  Tuberculosis of lung, confirmed by unspecified means
    A15.4  Tuberculosis of intrathoracic lymph nodes, confirmed bacteriologically and histologically
    A15.5  Tuberculosis of larynx, trachea and bronchus, confirmed bacteriologically and histologically
    A15.6  Tuberculous pleurisy, confirmed bacteriologically and histologically
    A15.7  Primary respiratory tuberculosis, confirmed bacteriologically and histologically
    A15.8  Other respiratory tuberculosis, confirmed bacteriologically and histologically
    A15.9  Respiratory tuberculosis unspecified, confirmed bacteriologically and histologically
  A16  Respiratory tuberculosis, not confirmed bacteriologically or histologically
    A16.0  Tuberculosis of lung, bacteriologically and histologically negative
    A16.1  Tuberculosis of lung, bacteriological and histological examination not done
    A16.2  Tuberculosis of lung, without mention of bacteriological or histological confirmation
    A16.3  Tuberculosis of intrathoracic lymph nodes, without mention of bacteriological or histological confirmation
    A16.4  Tuberculosis of larynx, trachea and bronchus, without mention of bacteriological or histological confirmation
    A16.5  Tuberculous pleurisy, without mention of bacteriological or histological confirmation
    A16.7  Primary respiratory tuberculosis without mention of bacteriological or histological confirmation
    A16.8  Other respiratory tuberculosis, without mention of bacteriological or histological confirmation
    A16.9  Respiratory tuberculosis unspecified, without mention of bacteriological or histological confirmation
  A17  Tuberculosis of nervous system
    A17.0  Tuberculous meningitis
    A17.1  Meningeal tuberculoma
    A17.8  Other tuberculosis of nervous system
    A17.9  Tuberculosis of nervous system, unspecified
  A18  Tuberculosis of other organs
    A18.0  Tuberculosis of bones and joints
    A18.1  Tuberculosis of genitourinary system
    A18.2  Tuberculous peripheral lymphadenopathy
    A18.3  Tuberculosis of intestines, peritoneum and mesenteric glands
    A18.4  Tuberculosis of skin and subcutaneous tissue
    A18.5  Tuberculosis of eye
    A18.6  Tuberculosis of ear
    A18.7  Tuberculosis of adrenal glands
    A18.8  Tuberculosis of other specified organs
  A19  Miliary tuberculosis
    A19.0  Acute miliary tuberculosis of a single specified site
    A19.1  Acute miliary tuberculosis of multiple sites
    A19.2  Acute miliary tuberculosis, unspecified
    A19.8  Other miliary tuberculosis
    A19.9  Miliary tuberculosis, unspecified
A20-A28  Certain zoonotic bacterial diseases
  A20  Plague
    A20.0  Bubonic plague
    A20.1  Cellulocutaneous plague
    A20.2  Pneumonic plague
    A20.3  Plague meningitis
    A20.7  Septicaemic plague
    A20.8  Other forms of plague
    A20.9  Plague, unspecified
  A21  Tularaemia
    A21.0  Ulceroglandular tularaemia
    A21.1  Oculoglandular tularaemia
    A21.2  Pulmonary tularaemia
    A21.3  Gastrointestinal tularaemia
    A21.7  Generalized tularaemia
    A21.8  Other forms of tularaemia
    A21.9  Tularaemia, unspecified
  A22  Anthrax
    A22.0  Cutaneous anthrax
    A22.1  Pulmonary anthrax
    A22.2  Gastrointestinal anthrax
    A22.7  Anthrax sepsis
    A22.8  Other forms of anthrax
    A22.9  Anthrax, unspecified
  A23  Brucellosis
    A23.0  Brucellosis due to Brucella melitensis
    A23.1  Brucellosis due to Brucella abortus
    A23.2  Brucellosis due to Brucella suis
    A23.3  Brucellosis due to Brucella canis
    A23.8  Other brucellosis
    A23.9  Brucellosis, unspecified
  A24  Glanders and melioidosis
    A24.0  Glanders
    A24.1  Acute and fulminating melioidosis
    A24.2  Subacute and chronic melioidosis
    A24.3  Other melioidosis
    A24.4  Melioidosis, unspecified
  A25  Rat-bite fevers
    A25.0  Spirillosis
    A25.1  Streptobacillosis
    A25.9  Rat-bite fever, unspecified
  A26  Erysipeloid
    A26.0  Cutaneous erysipeloid
    A26.7  Erysipelothrix sepsis
    A26.8  Other forms of erysipeloid
    A26.9  Erysipeloid, unspecified
  A27  Leptospirosis
    A27.0  Leptospirosis icterohaemorrhagica
    A27.8  Other forms of leptospirosis
    A27.9  Leptospirosis, unspecified
  A28  Other zoonotic bacterial diseases, not elsewhere classified
    A28.0  Pasteurellosis
    A28.1  Cat-scratch disease
    A28.2  Extraintestinal yersiniosis
    A28.8  Other specified zoonotic bacterial diseases, not elsewhere classified
    A28.9  Zoonotic bacterial disease, unspecified
A30-A49  Other bacterial diseases
  A30  Leprosy [Hansen disease]
    A30.0  Indeterminate leprosy
    A30.1  Tuberculoid leprosy
    A30.2  Borderline tuberculoid leprosy
    A30.3  Borderline leprosy
    A30.4  Borderline lepromatous leprosy
    A30.5  Lepromatous leprosy
    A30.8  Other forms of leprosy
    A30.9  Leprosy, unspecified
  A31  Infection due to other mycobacteria
    A31.0  Pulmonary mycobacterial infection
    A31.1  Cutaneous mycobacterial infection
    A31.8  Other mycobacterial infections
    A31.9  Mycobacterial infection, unspecified
  A32  Listeriosis
    A32.0  Cutaneous listeriosis
    A32.1  Listerial meningitis and meningoencephalitis
    A32.7  Listerial sepsis
    A32.8  Other forms of listeriosis
    A32.9  Listeriosis, unspecified
  A33  Tetanus neonatorum
  A34  Obstetrical tetanus
  A35  Other tetanus
  A36  Diphtheria
    A36.0  Pharyngeal diphtheria
    A36.1  Nasopharyngeal diphtheria
    A36.2  Laryngeal diphtheria
    A36.3  Cutaneous diphtheria
    A36.8  Other diphtheria
    A36.9  Diphtheria, unspecified
  A37  Whooping cough
    A37.0  Whooping cough due to Bordetella pertussis
    A37.1  Whooping cough due to Bordetella parapertussis
    A37.8  Whooping cough due to other Bordetella species
    A37.9  Whooping cough, unspecified
  A38  Scarlet fever
  A39  Meningococcal infection
    A39.0  Meningococcal meningitis
    A39.1  Waterhouse-Friderichsen syndrome
    A39.2  Acute meningococcaemia
    A39.3  Chronic meningococcaemia
    A39.4  Meningococcaemia, unspecified
    A39.5  Meningococcal heart disease
    A39.8  Other meningococcal infections
    A39.9  Meningococcal infection, unspecified
  A40  Streptococcal sepsis
    A40.0  Sepsis due to streptococcus, group A
    A40.1  Sepsis due to streptococcus, group B
    A40.2  Sepsis due to streptococcus, group D
    A40.3  Sepsis due to Streptococcus pneumoniae
    A40.8  Other streptococcal sepsis
    A40.9  Streptococcal sepsis, unspecified
  A41  Other sepsis
    A41.0  Sepsis due to Staphylococcus aureus
    A41.1  Sepsis due to other specified staphylococcus
    A41.2  Sepsis due to unspecified staphylococcus
    A41.3  Sepsis due to Haemophilus influenzae
    A41.4  Sepsis due to anaerobes
    A41.5  Sepsis due to other Gram-negative organisms
    A41.8  Other specified sepsis
    A41.9  Sepsis, unspecified
  A42  Actinomycosis
    A42.0  Pulmonary actinomycosis
    A42.1  Abdominal actinomycosis
    A42.2  Cervicofacial actinomycosis
    A42.7  Actinomycotic sepsis
    A42.8  Other forms of actinomycosis
    A42.9  Actinomycosis, unspecified
  A43  Nocardiosis
    A43.0  Pulmonary nocardiosis
    A43.1  Cutaneous nocardiosis
    A43.8  Other forms of nocardiosis
    A43.9  Nocardiosis, unspecified
  A44  Bartonellosis
    A44.0  Systemic bartonellosis
    A44.1  Cutaneous and mucocutaneous bartonellosis
    A44.8  Other forms of bartonellosis
    A44.9  Bartonellosis, unspecified
  A46  Erysipelas
  A48  Other bacterial diseases, not elsewhere classified
    A48.0  Gas gangrene
    A48.1  Legionnaires disease
    A48.2  Nonpneumonic Legionnaires disease [Pontiac fever]
    A48.3  Toxic shock syndrome
    A48.4  Brazilian purpuric fever
    A48.8  Other specified bacterial diseases
  A49  Bacterial infection of unspecified site
    A49.0  Staphylococcal infection, unspecified site
    A49.1  Streptococcal infection, unspecified site
    A49.2  Haemophilus influenzae infection, unspecified site
    A49.3  Mycoplasma infection, unspecified site
    A49.8  Other bacterial infections of unspecified site
    A49.9  Bacterial infection, unspecified
A50-A64  Infections with a predominantly sexual mode of transmission
  A50  Congenital syphilis
    A50.0  Early congenital syphilis, symptomatic
    A50.1  Early congenital syphilis, latent
    A50.2  Early congenital syphilis, unspecified
    A50.3  Late congenital syphilitic oculopathy
    A50.4  Late congenital neurosyphilis [juvenile neurosyphilis]
    A50.5  Other late congenital syphilis, symptomatic
    A50.6  Late congenital syphilis, latent
    A50.7  Late congenital syphilis, unspecified
    A50.9  Congenital syphilis, unspecified
  A51  Early syphilis
    A51.0  Primary genital syphilis
    A51.1  Primary anal syphilis
    A51.2  Primary syphilis of other sites
    A51.3  Secondary syphilis of skin and mucous membranes
    A51.4  Other secondary syphilis
    A51.5  Early syphilis, latent
    A51.9  Early syphilis, unspecified
  A52  Late syphilis
    A52.0  Cardiovascular syphilis
    A52.1  Symptomatic neurosyphilis
    A52.2  Asymptomatic neurosyphilis
    A52.3  Neurosyphilis, unspecified
    A52.7  Other symptomatic late syphilis
    A52.8  Late syphilis, latent
    A52.9  Late syphilis, unspecified
  A53  Other and unspecified syphilis
    A53.0  Latent syphilis, unspecified as early or late
    A53.9  Syphilis, unspecified
  A54  Gonococcal infection
    A54.0  Gonococcal infection of lower genitourinary tract without periurethral or accessory gland abscess
    A54.1  Gonococcal infection of lower genitourinary tract with periurethral and accessory gland abscess
    A54.2  Gonococcal pelviperitonitis and other gonococcal genitourinary infections
    A54.3  Gonococcal infection of eye
    A54.4  Gonococcal infection of musculoskeletal system
    A54.5  Gonococcal pharyngitis
    A54.6  Gonococcal infection of anus and rectum
    A54.8  Other gonococcal infections
    A54.9  Gonococcal infection, unspecified
  A55  Chlamydial lymphogranuloma (venereum)
  A56  Other sexually transmitted chlamydial diseases
    A56.0  Chlamydial infection of lower genitourinary tract
    A56.1  Chlamydial infection of pelviperitoneum and other genitourinary organs
    A56.2  Chlamydial infection of genitourinary tract, unspecified
    A56.3  Chlamydial infection of anus and rectum
    A56.4  Chlamydial infection of pharynx
    A56.8  Sexually transmitted chlamydial infection of other sites
  A57  Chancroid
  A58  Granuloma inguinale
  A59  Trichomoniasis
    A59.0  Urogenital trichomoniasis
    A59.8  Trichomoniasis of other sites
    A59.9  Trichomoniasis, unspecified
  A60  Anogenital herpesviral [herpes simplex] infection
    A60.0  Herpesviral infection of genitalia and urogenital tract
    A60.1  Herpesviral infection of perianal skin and rectum
    A60.9  Anogenital herpesviral infection, unspecified
  A63  Other predominantly sexually transmitted diseases, not elsewhere classified
    A63.0  Anogenital (venereal) warts
    A63.8  Other specified predominantly sexually transmitted diseases
  A64  Unspecified sexually transmitted disease
A65-A69  Other spirochaetal diseases
  A65  Nonvenereal syphilis
  A66  Yaws
    A66.0  Initial lesions of yaws
    A66.1  Multiple papillomata and wet crab yaws
    A66.2  Other early skin lesions of yaws
    A66.3  Hyperkeratosis of yaws
    A66.4  Gummata and ulcers of yaws
    A66.5  Gangosa
    A66.6  Bone and joint lesions of yaws
    A66.7  Other manifestations of yaws
    A66.8  Latent yaws
    A66.9  Yaws, unspecified
  A67  Pinta [carate]
    A67.0  Primary lesions of pinta
    A67.1  Intermediate lesions of pinta
    A67.2  Late lesions of pinta
    A67.3  Mixed lesions of pinta
    A67.9  Pinta, unspecified
  A68  Relapsing fevers
    A68.0  Louse-borne relapsing fever
    A68.1  Tick-borne relapsing fever
    A68.9  Relapsing fever, unspecified
  A69  Other spirochaetal infections
    A69.0  Necrotizing ulcerative stomatitis
    A69.1  Other Vincent infections
    A69.2  Lyme disease
    A69.8  Other specified spirochaetal infections
    A69.9  Spirochaetal infection, unspecified
A70-A74  Other diseases caused by chlamydiae
  A70  Chlamydia psittaci infection
  A71  Trachoma
    A71.0  Initial stage of trachoma
    A71.1  Active stage of trachoma
    A71.9  Trachoma, unspecified
  A74  Other diseases caused by chlamydiae
    A74.0  Chlamydial conjunctivitis
    A74.8  Other chlamydial diseases
    A74.9  Chlamydial infection, unspecified
A75-A79  Rickettsioses
  A75  Typhus fever
    A75.0  Epidemic louse-borne typhus fever due to Rickettsia prowazekii
    A75.1  Recrudescent typhus [Brill disease]
    A75.2  Typhus fever due to Rickettsia typhi
    A75.3  Typhus fever due to Rickettsia tsutsugamushi
    A75.9  Typhus fever, unspecified
  A77  Spotted fever [tick-borne rickettsioses]
    A77.0  Spotted fever due to Rickettsia rickettsii
    A77.1  Spotted fever due to Rickettsia conorii
    A77.2  Spotted fever due to Rickettsia sibirica
    A77.3  Spotted fever due to Rickettsia australis
    A77.8  Other spotted fevers
    A77.9  Spotted fever, unspecified
  A78  Q fever
  A79  Other rickettsioses
    A79.0  Trench fever
    A79.1  Rickettsialpox due to Rickettsia akari
    A79.8  Other specified rickettsioses
    A79.9  Rickettsiosis, unspecified
A80-A89  Viral infections of the central nervous system
  A80  Acute poliomyelitis
    A80.0  Acute paralytic poliomyelitis, vaccine-associated
    A80.1  Acute paralytic poliomyelitis, wild virus, imported
    A80.2  Acute paralytic poliomyelitis, wild virus, indigenous
    A80.3  Acute paralytic poliomyelitis, other and unspecified
    A80.4  Acute nonparalytic poliomyelitis
    A80.9  Acute poliomyelitis, unspecified
  A81  Atypical virus infections of central nervous system
    A81.0  Creutzfeldt-Jakob disease
    A81.1  Subacute sclerosing panencephalitis
    A81.2  Progressive multifocal leukoencephalopathy
    A81.8  Other atypical virus infections of central nervous system
    A81.9  Atypical virus infection of central nervous system, unspecified
  A82  Rabies
    A82.0  Sylvatic rabies
    A82.1  Urban rabies
    A82.9  Rabies, unspecified
  A83  Mosquito-borne viral encephalitis
    A83.0  Japanese encephalitis
    A83.1  Western equine encephalitis
    A83.2  Eastern equine encephalitis
    A83.3  St Louis encephalitis
    A83.4  Australian encephalitis
    A83.5  California encephalitis
    A83.6  Rocio virus disease
    A83.8  Other mosquito-borne viral encephalitis
    A83.9  Mosquito-borne viral encephalitis, unspecified
  A84  Tick-borne viral encephalitis
    A84.0  Far Eastern tick-borne encephalitis [Russian spring-summer encephalitis]
    A84.1  Central European tick-borne encephalitis
    A84.8  Other tick-borne viral encephalitis
    A84.9  Tick-borne viral encephalitis, unspecified
  A85  Other viral encephalitis, not elsewhere classified
    A85.0  Enteroviral encephalitis
    A85.1  Adenoviral encephalitis
    A85.2  Arthropod-borne viral encephalitis, unspecified
    A85.8  Other specified viral encephalitis
  A86  Unspecified viral encephalitis
  A87  Viral meningitis
    A87.0  Enteroviral meningitis
    A87.1  Adenoviral meningitis
    A87.2  Lymphocytic choriomeningitis
    A87.8  Other viral meningitis
    A87.9  Viral meningitis, unspecified
  A88  Other viral infections of central nervous system, not elsewhere classified
    A88.0  Enteroviral exanthematous fever [Boston exanthem]
    A88.1  Epidemic vertigo
    A88.8  Other specified viral infections of central nervous system
  A89  Unspecified viral infection of central nervous system
A90-A99  Arthropod-borne viral fevers and viral haemorrhagic fevers
  A90  Dengue fever [classical dengue]
  A91  Dengue haemorrhagic fever
  A92  Other mosquito-borne viral fevers
    A92.0  Chikungunya virus disease
    A92.1  O'nyong-nyong fever
    A92.2  Venezuelan equine fever
    A92.3  West Nile virus infection
    A92.4  Rift Valley fever
    A92.8  Other specified mosquito-borne viral fevers
    A92.9  Mosquito-borne viral fever, unspecified
  A93  Other arthropod-borne viral fevers, not elsewhere classified
    A93.0  Oropouche virus disease
    A93.1  Sandfly fever
    A93.2  Colorado tick fever
    A93.8  Other specified arthropod-borne viral fevers
  A94  Unspecified arthropod-borne viral fever
  A95  Yellow fever
    A95.0  Sylvatic yellow fever
    A95.1  Urban yellow fever
    A95.9  Yellow fever, unspecified
  A96  Arenaviral haemorrhagic fever
    A96.0  Junin haemorrhagic fever (Argentine hemorrhagic fever)
    A96.1  Machupo haemorrhagic fever (Bolivian hemorrhagic fever)
    A96.2  Lassa fever
    A96.8  Other arenaviral haemorrhagic fevers
    A96.9  Arenaviral haemorrhagic fever, unspecified
  A98  Other viral haemorrhagic fevers, not elsewhere classified
    A98.0  Crimean-Congo haemorrhagic fever
    A98.1  Omsk haemorrhagic fever
    A98.2  Kyasanur Forest disease
    A98.3  Marburg virus disease
    A98.4  Ebola virus disease
    A98.5  Haemorrhagic fever with renal syndrome
    A98.8  Other specified viral haemorrhagic fevers
  A99  Unspecified viral haemorrhagic fever
B00-B09  Viral infections characterized by skin and mucous membrane lesions
  B00  Herpesviral [herpes simplex] infections
    B00.0  Eczema herpeticum
    B00.1  Herpesviral vesicular dermatitis
    B00.2  Herpesviral gingivostomatitis and pharyngotonsillitis
    B00.3  Herpesviral meningitis
    B00.4  Herpesviral encephalitis
    B00.5  Herpesviral ocular disease
    B00.7  Disseminated herpesviral disease
    B00.8  Other forms of herpesviral infection
    B00.9  Herpesviral infection, unspecified
  B01  Varicella [chickenpox]
    B01.0  Varicella meningitis
    B01.1  Varicella encephalitis
    B01.2  Varicella pneumonia
    B01.8  Varicella with other complications
    B01.9  Varicella without complication
  B02  Zoster [herpes zoster]
    B02.0  Zoster encephalitis
    B02.1  Zoster meningitis
    B02.2  Zoster with other nervous system involvement
    B02.3  Zoster ocular disease
    B02.7  Disseminated zoster
    B02.8  Zoster with other complications
    B02.9  Zoster without complication
  B03  Smallpox
  B04  Monkeypox
  B05  Measles
    B05.0  Measles complicated by encephalitis
    B05.1  Measles complicated by meningitis
    B05.2  Measles complicated by pneumonia
    B05.3  Measles complicated by otitis media
    B05.4  Measles with intestinal complications
    B05.8  Measles with other complications
    B05.9  Measles without complication
  B06  Rubella [German measles]
    B06.0  Rubella with neurological complications
    B06.8  Rubella with other complications
    B06.9  Rubella without complication
  B07  Viral warts
  B08  Other viral infections characterized by skin and mucous membrane lesions, not elsewhere classified
    B08.0  Other orthopoxvirus infections
    B08.1  Molluscum contagiosum
    B08.2  Exanthema subitum [sixth disease]
    B08.3  Erythema infectiosum [fifth disease]
    B08.4  Enteroviral vesicular stomatitis with exanthem
    B08.5  Enteroviral vesicular pharyngitis
    B08.8  Other specified viral infections characterized by skin and mucous membrane lesions
  B09  Unspecified viral infection characterized by skin and mucous membrane lesions
B15-B19  Viral hepatitis
  B15  Acute hepatitis A
    B15.0  Hepatitis A with hepatic coma
    B15.9  Hepatitis A without hepatic coma
  B16  Acute hepatitis B
    B16.0  Acute hepatitis B with delta-agent (coinfection) with hepatic coma
    B16.1  Acute hepatitis B with delta-agent (coinfection) without hepatic coma
    B16.2  Acute hepatitis B without delta-agent with hepatic coma
    B16.9  Acute hepatitis B without delta-agent and without hepatic coma
  B17  Other acute viral hepatitis
    B17.0  Acute delta-(super)infection of hepatitis B carrier
    B17.1  Acute hepatitis C
    B17.2  Acute hepatitis E
    B17.8  Other specified acute viral hepatitis
    B17.9  Acute viral hepatitis, unspecified
  B18  Chronic viral hepatitis
    B18.0  Chronic viral hepatitis B with delta-agent
    B18.1  Chronic viral hepatitis B without delta-agent
    B18.2  Chronic viral hepatitis C
    B18.8  Other chronic viral hepatitis
    B18.9  Chronic viral hepatitis, unspecified
  B19  Unspecified viral hepatitis
    B19.0  Unspecified viral hepatitis with hepatic coma
    B19.9  Unspecified viral hepatitis without hepatic coma
B20-B24  Human immunodeficiency virus [HIV] disease
  B20  Human immunodeficiency virus [HIV] disease resulting in infectious and parasitic diseases
    B20.0  HIV disease resulting in mycobacterial infection
    B20.1  HIV disease resulting in other bacterial infections
    B20.2  HIV disease resulting in cytomegaloviral disease
    B20.3  HIV disease resulting in other viral infections
    B20.4  HIV disease resulting in candidiasis
    B20.5  HIV disease resulting in other mycoses
    B20.6  HIV disease resulting in Pneumocystis jirovecii pneumonia
    B20.7  HIV disease resulting in multiple infections
    B20.8  HIV disease resulting in other infectious and parasitic diseases
    B20.9  HIV disease resulting in unspecified infectious or parasitic disease
  B21  Human immunodeficiency virus [HIV] disease resulting in malignant neoplasms
    B21.0  HIV disease resulting in Kaposi sarcoma
    B21.1  HIV disease resulting in Burkitt lymphoma
    B21.2  HIV disease resulting in other types of non-Hodgkin lymphoma
    B21.3  HIV disease resulting in other malignant neoplasms of lymphoid, haematopoietic and related tissue
    B21.7  HIV disease resulting in multiple malignant neoplasms
    B21.8  HIV disease resulting in other malignant neoplasms
    B21.9  HIV disease resulting in unspecified malignant neoplasm
  B22  Human immunodeficiency virus [HIV] disease resulting in other specified diseases
    B22.0  HIV disease resulting in encephalopathy
    B22.1  HIV disease resulting in lymphoid interstitial pneumonitis
    B22.2  HIV disease resulting in wasting syndrome
    B22.7  HIV disease resulting in multiple diseases classified elsewhere
  B23  Human immunodeficiency virus [HIV] disease resulting in other conditions
    B23.0  Acute HIV infection syndrome
    B23.1  HIV disease resulting in (persistent) generalized lymphadenopathy
    B23.2  HIV disease resulting in haematological and immunological abnormalities, not elsewhere classified
    B23.8  HIV disease resulting in other specified conditions
  B24  Unspecified human immunodeficiency virus [HIV] disease
B25-B34  Other viral diseases
  B25  Cytomegaloviral disease
    B25.0  Cytomegaloviral pneumonitis
    B25.1  Cytomegaloviral hepatitis
    B25.2  Cytomegaloviral pancreatitis
    B25.8  Other cytomegaloviral diseases
    B25.9  Cytomegaloviral disease, unspecified
  B26  Mumps
    B26.0  Mumps orchitis
    B26.1  Mumps meningitis
    B26.2  Mumps encephalitis
    B26.3  Mumps pancreatitis
    B26.8  Mumps with other complications
    B26.9  Mumps without complication
  B27  Infectious mononucleosis
    B27.0  Gammaherpesviral mononucleosis
    B27.1  Cytomegaloviral mononucleosis
    B27.8  Other infectious mononucleosis
    B27.9  Infectious mononucleosis, unspecified
  B30  Viral conjunctivitis
    B30.0  Keratoconjunctivitis due to adenovirus
    B30.1  Conjunctivitis due to adenovirus
    B30.2  Viral pharyngoconjunctivitis
    B30.3  Acute epidemic haemorrhagic conjunctivitis (enteroviral)
    B30.8  Other viral conjunctivitis
    B30.9  Viral conjunctivitis, unspecified
  B33  Other viral diseases, not elsewhere classified
    B33.0  Epidemic myalgia
    B33.1  Ross River disease
    B33.2  Viral carditis
    B33.3  Retrovirus infections, not elsewhere classified
    B33.4  Hantavirus (cardio-)pulmonary syndrome [HPS] [HCPS]
    B33.8  Other specified viral diseases
  B34  Viral infection of unspecified site
    B34.0  Adenovirus infection, unspecified site
    B34.1  Enterovirus infection, unspecified site
    B34.2  Coronavirus infection, unspecified site
    B34.3  Parvovirus infection, unspecified site
    B34.4  Papovavirus infection, unspecified site
    B34.8  Other viral infections of unspecified site
    B34.9  Viral infection, unspecified
B35-B49  Mycoses
  B35  Dermatophytosis
    B35.0  Tinea barbae and tinea capitis
    B35.1  Tinea unguium
    B35.2  Tinea manuum
    B35.3  Tinea pedis
    B35.4  Tinea corporis
    B35.5  Tinea imbricata
    B35.6  Tinea cruris
    B35.8  Other dermatophytoses
    B35.9  Dermatophytosis, unspecified
  B36  Other superficial mycoses
    B36.0  Pityriasis versicolor
    B36.1  Tinea nigra
    B36.2  White piedra
    B36.3  Black piedra
    B36.8  Other specified superficial mycoses
    B36.9  Superficial mycosis, unspecified
  B37  Candidiasis
    B37.0  Candidal stomatitis
    B37.1  Pulmonary candidiasis
    B37.2  Candidiasis of skin and nail
    B37.3  Candidiasis of vulva and vagina
    B37.4  Candidiasis of other urogenital sites
    B37.5  Candidal meningitis
    B37.6  Candidal endocarditis
    B37.7  Candidal sepsis
    B37.8  Candidiasis of other sites
    B37.9  Candidiasis, unspecified
  B38  Coccidioidomycosis
    B38.0  Acute pulmonary coccidioidomycosis
    B38.1  Chronic pulmonary coccidioidomycosis
    B38.2  Pulmonary coccidioidomycosis, unspecified
    B38.3  Cutaneous coccidioidomycosis
    B38.4  Coccidioidomycosis meningitis
    B38.7  Disseminated coccidioidomycosis
    B38.8  Other forms of coccidioidomycosis
    B38.9  Coccidioidomycosis, unspecified
  B39  Histoplasmosis
    B39.0  Acute pulmonary histoplasmosis capsulati
    B39.1  Chronic pulmonary histoplasmosis capsulati
    B39.2  Pulmonary histoplasmosis capsulati, unspecified
    B39.3  Disseminated histoplasmosis capsulati
    B39.4  Histoplasmosis capsulati, unspecified
    B39.5  Histoplasmosis duboisii
    B39.9  Histoplasmosis, unspecified
  B40  Blastomycosis
    B40.0  Acute pulmonary blastomycosis
    B40.1  Chronic pulmonary blastomycosis
    B40.2  Pulmonary blastomycosis, unspecified
    B40.3  Cutaneous blastomycosis
    B40.7  Disseminated blastomycosis
    B40.8  Other forms of blastomycosis
    B40.9  Blastomycosis, unspecified
  B41  Paracoccidioidomycosis
    B41.0  Pulmonary paracoccidioidomycosis
    B41.7  Disseminated paracoccidioidomycosis
    B41.8  Other forms of paracoccidioidomycosis
    B41.9  Paracoccidioidomycosis, unspecified
  B42  Sporotrichosis
    B42.0  Pulmonary sporotrichosis
    B42.1  Lymphocutaneous sporotrichosis
    B42.7  Disseminated sporotrichosis
    B42.8  Other forms of sporotrichosis
    B42.9  Sporotrichosis, unspecified
  B43  Chromomycosis and phaeomycotic abscess
    B43.0  Cutaneous chromomycosis
    B43.1  Phaeomycotic brain abscess
    B43.2  Subcutaneous phaeomycotic abscess and cyst
    B43.8  Other forms of chromomycosis
    B43.9  Chromomycosis, unspecified
  B44  Aspergillosis
    B44.0  Invasive pulmonary aspergillosis
    B44.1  Other pulmonary aspergillosis
    B44.2  Tonsillar aspergillosis
    B44.7  Disseminated aspergillosis
    B44.8  Other forms of aspergillosis
    B44.9  Aspergillosis, unspecified
  B45  Cryptococcosis
    B45.0  Pulmonary cryptococcosis
    B45.1  Cerebral cryptococcosis
    B45.2  Cutaneous cryptococcosis
    B45.3  Osseous cryptococcosis
    B45.7  Disseminated cryptococcosis
    B45.8  Other forms of cryptococcosis
    B45.9  Cryptococcosis, unspecified
  B46  Zygomycosis
    B46.0  Pulmonary mucormycosis
    B46.1  Rhinocerebral mucormycosis
    B46.2  Gastrointestinal mucormycosis
    B46.3  Cutaneous mucormycosis
    B46.4  Disseminated mucormycosis
    B46.5  Mucormycosis, unspecified
    B46.8  Other zygomycoses
    B46.9  Zygomycosis, unspecified
  B47  Mycetoma
    B47.0  Eumycetoma
    B47.1  Actinomycetoma
    B47.9  Mycetoma, unspecified
  B48  Other mycoses, not elsewhere classified
    B48.0  Lobomycosis
    B48.1  Rhinosporidiosis
    B48.2  Allescheriasis
    B48.3  Geotrichosis
    B48.4  Penicillosis
    B48.7  Opportunistic mycoses
    B48.8  Other specified mycoses
  B49  Unspecified mycosis
B50-B64  Protozoal diseases
  B50  Plasmodium falciparum malaria
    B50.0  Plasmodium falciparum malaria with cerebral complications
    B50.8  Other severe and complicated Plasmodium falciparum malaria
    B50.9  Plasmodium falciparum malaria, unspecified
  B51  Plasmodium vivax malaria
    B51.0  Plasmodium vivax malaria with rupture of spleen
    B51.8  Plasmodium vivax malaria with other complications
    B51.9  Plasmodium vivax malaria without complication
  B52  Plasmodium malariae malaria
    B52.0  Plasmodium malariae malaria with nephropathy
    B52.8  Plasmodium malariae malaria with other complications
    B52.9  Plasmodium malariae malaria without complication
  B53  Other parasitologically confirmed malaria
    B53.0  Plasmodium ovale malaria
    B53.1  Malaria due to simian plasmodia
    B53.8  Other parasitologically confirmed malaria, not elsewhere classified
  B54  Unspecified malaria
  B55  Leishmaniasis
    B55.0  Visceral leishmaniasis
    B55.1  Cutaneous leishmaniasis
    B55.2  Mucocutaneous leishmaniasis
    B55.9  Leishmaniasis, unspecified
  B56  African trypanosomiasis
    B56.0  Gambiense trypanosomiasis
    B56.1  Rhodesiense trypanosomiasis
    B56.9  African trypanosomiasis, unspecified
  B57  Chagas disease
    B57.0  Acute Chagas disease with heart involvement
    B57.1  Acute Chagas disease without heart involvement
    B57.2  Chagas disease (chronic) with heart involvement
    B57.3  Chagas disease (chronic) with digestive system involvement
    B57.4  Chagas disease (chronic) with nervous system involvement
    B57.5  Chagas disease (chronic) with other organ involvement
  B58  Toxoplasmosis
    B58.0  Toxoplasma oculopathy
    B58.1  Toxoplasma hepatitis
    B58.2  Toxoplasma meningoencephalitis
    B58.3  Pulmonary toxoplasmosis
    B58.8  Toxoplasmosis with other organ involvement
    B58.9  Toxoplasmosis, unspecified
  B59  Pneumocystosis
  B60  Other protozoal diseases, not elsewhere classified
    B60.0  Babesiosis
    B60.1  Acanthamoebiasis
    B60.2  Naegleriasis
    B60.8  Other specified protozoal diseases
  B64  Unspecified protozoal disease
B65-B83  Helminthiases
  B65  Schistosomiasis [bilharziasis]
    B65.0  Schistosomiasis due to Schistosoma haematobium [urinary schistosomiasis]
    B65.1  Schistosomiasis due to Schistosoma mansoni [intestinal schistosomiasis]
    B65.2  Schistosomiasis due to Schistosoma japonicum
    B65.3  Cercarial dermatitis
    B65.8  Other schistosomiases
    B65.9  Schistosomiasis, unspecified
  B66  Other fluke infections
    B66.0  Opisthorchiasis
    B66.1  Clonorchiasis
    B66.2  Dicrocoeliasis
    B66.3  Fascioliasis
    B66.4  Paragonimiasis
    B66.5  Fasciolopsiasis
    B66.8  Other specified fluke infections
    B66.9  Fluke infection, unspecified
  B67  Echinococcosis
    B67.0  Echinococcus granulosus infection of liver
    B67.1  Echinococcus granulosus infection of lung
    B67.2  Echinococcus granulosus infection of bone
    B67.3  Echinococcus granulosus infection, other and multiple sites
    B67.4  Echinococcus granulosus infection, unspecified
    B67.5  Echinococcus multilocularis infection of liver
    B67.6  Echinococcus multilocularis infection, other and multiple sites
    B67.7  Echinococcus multilocularis infection, unspecified
    B67.8  Echinococcosis, unspecified, of liver
    B67.9  Echinococcosis, other and unspecified
  B68  Taeniasis
    B68.0  Taenia solium taeniasis
    B68.1  Taenia saginata taeniasis
    B68.9  Taeniasis, unspecified
  B69  Cysticercosis
    B69.0  Cysticercosis of central nervous system
    B69.1  Cysticercosis of eye
    B69.8  Cysticercosis of other sites
    B69.9  Cysticercosis, unspecified
  B70  Diphyllobothriasis and sparganosis
    B70.0  Diphyllobothriasis
    B70.1  Sparganosis
  B71  Other cestode infections
    B71.0  Hymenolepiasis
    B71.1  Dipylidiasis
    B71.8  Other specified cestode infections
    B71.9  Cestode infection, unspecified
  B72  Dracunculiasis
  B73  Onchocerciasis
  B74  Filariasis
    B74.0  Filariasis due to Wuchereria bancrofti
    B74.1  Filariasis due to Brugia malayi
    B74.2  Filariasis due to Brugia timori
    B74.3  Loiasis
    B74.4  Mansonelliasis
    B74.8  Other filariases
    B74.9  Filariasis, unspecified
  B75  Trichinellosis
  B76  Hookworm diseases
    B76.0  Ancylostomiasis
    B76.1  Necatoriasis
    B76.8  Other hookworm diseases
    B76.9  Hookworm disease, unspecified
  B77  Ascariasis
    B77.0  Ascariasis with intestinal complications
    B77.8  Ascariasis with other complications
    B77.9  Ascariasis, unspecified
  B78  Strongyloidiasis
    B78.0  Intestinal strongyloidiasis
    B78.1  Cutaneous strongyloidiasis
    B78.7  Disseminated strongyloidiasis
    B78.9  Strongyloidiasis, unspecified
  B79  Trichuriasis
  B80  Enterobiasis
  B81  Other intestinal helminthiases, not elsewhere classified
    B81.0  Anisakiasis
    B81.1  Intestinal capillariasis
    B81.2  Trichostrongyliasis
    B81.3  Intestinal angiostrongyliasis
    B81.4  Mixed intestinal helminthiases
    B81.8  Other specified intestinal helminthiases
  B82  Unspecified intestinal parasitism
    B82.0  Intestinal helminthiasis, unspecified
    B82.9  Intestinal parasitism, unspecified
  B83  Other helminthiases
    B83.0  Visceral larva migrans
    B83.1  Gnathostomiasis
    B83.2  Angiostrongyliasis due to Parastrongylus cantonensis
    B83.3  Syngamiasis
    B83.4  Internal hirudiniasis
    B83.8  Other specified helminthiases
    B83.9  Helminthiasis, unspecified
B85-B89  Pediculosis, acariasis and other infestations
  B85  Pediculosis and phthiriasis
    B85.0  Pediculosis due to Pediculus humanus capitis
    B85.1  Pediculosis due to Pediculus humanus corporis
    B85.2  Pediculosis, unspecified
    B85.3  Phthiriasis
    B85.4  Mixed pediculosis and phthiriasis
  B86  Scabies
  B87  Myiasis
    B87.0  Cutaneous myiasis
    B87.1  Wound myiasis
    B87.2  Ocular myiasis
    B87.3  Nasopharyngeal myiasis
    B87.4  Aural myiasis
    B87.8  Myiasis of other sites
    B87.9  Myiasis, unspecified
  B88  Other infestations
    B88.0  Other acariasis
    B88.1  Tungiasis [sandflea infestation]
    B88.2  Other arthropod infestations
    B88.3  External hirudiniasis
    B88.8  Other specified infestations
    B88.9  Infestation, unspecified
  B89  Unspecified parasitic disease
B90-B94  Sequelae of infectious and parasitic diseases
  B90  Sequelae of tuberculosis
    B90.0  Sequelae of central nervous system tuberculosis
    B90.1  Sequelae of genitourinary tuberculosis
    B90.2  Sequelae of tuberculosis of bones and joints
    B90.8  Sequelae of tuberculosis of other organs
    B90.9  Sequelae of respiratory and unspecified tuberculosis
  B91  Sequelae of poliomyelitis
  B92  Sequelae of leprosy
  B94  Sequelae of other and unspecified infectious and parasitic diseases
    B94.0  Sequelae of trachoma
    B94.1  Sequelae of viral encephalitis
    B94.2  Sequelae of viral hepatitis
    B94.8  Sequelae of other specified infectious and parasitic diseases
    B94.9  Sequelae of unspecified infectious or parasitic disease
B95-B98  Bacterial, viral and other infectious agents
  B95  Streptococcus and staphylococcus as the cause of diseases classified to other chapters
    B95.0  Streptococcus, group A, as the cause of diseases classified to other chapters
    B95.1  Streptococcus, group B, as the cause of diseases classified to other chapters
    B95.2  Streptococcus, group D, as the cause of diseases classified to other chapters
    B95.3  Streptococcus pneumoniae as the cause of diseases classified to other chapters
    B95.4  Other streptococcus as the cause of diseases classified to other chapters
    B95.5  Unspecified streptococcus as the cause of diseases classified to other chapters
    B95.6  Staphylococcus aureus as the cause of diseases classified to other chapters
    B95.7  Other staphylococcus as the cause of diseases classified to other chapters
    B95.8  Unspecified staphylococcus as the cause of diseases classified to other chapters
  B96  Other specified bacterial agents as the cause of diseases classified to other chapters
    B96.0  Mycoplasma pneumoniae [M. pneumoniae] as the cause of diseases classified to other chapters
    B96.1  Klebsiella pneumoniae [K. pneumoniae] as the cause of diseases classified to other chapters
    B96.2  Escherichia coli [E. coli] as the cause of diseases classified to other chapters
    B96.3  Haemophilus influenzae [H. influenzae] as the cause of diseases classified to other chapters
    B96.4  Proteus (mirabilis)(morganii) as the cause of diseases classified to other chapters
    B96.5  Pseudomonas (aeruginosa) as the cause of diseases classified to other chapters
    B96.6  Bacillus fragilis [B. fragilis] as the cause of diseases classified to other chapters
    B96.7  Clostridium perfringens [C. perfringens] as the cause of diseases classified to other chapters
    B96.8  Other specified bacterial agents as the cause of diseases classified to other chapters
  B97  Viral agents as the cause of diseases classified to other chapters
    B97.0  Adenovirus as the cause of diseases classified to other chapters
    B97.1  Enterovirus as the cause of diseases classified to other chapters
    B97.2  Coronavirus as the cause of diseases classified to other chapters
    B97.3  Retrovirus as the cause of diseases classified to other chapters
    B97.4  Respiratory syncytial virus as the cause of diseases classified to other chapters
    B97.5  Reovirus as the cause of diseases classified to other chapters
    B97.6  Parvovirus as the cause of diseases classified to other chapters
    B97.7  Papillomavirus as the cause of diseases classified to other chapters
    B97.8  Other viral agents as the cause of diseases classified to other chapters
  B98  Other specified infectious agents as the cause of diseases classified to other chapters
    B98.0  Helicobacter pylori [H.pylori] as the cause of diseases classified to other chapters
    B98.1  Vibrio vulnificus as the cause of diseases classified to other chapters
B99-B99  Other infectious diseases
  B99  Other and unspecified infectious diseases

2. Neoplasms (C00-D48)
C00-C14  Malignant neoplasms of lip, oral cavity and pharynx
  C00  Malignant neoplasm of lip
    C00.0  Malignant neoplasm: External upper lip
    C00.1  Malignant neoplasm: External lower lip
    C00.2  Malignant neoplasm: External lip, unspecified
    C00.3  Malignant neoplasm: Upper lip, inner aspect
    C00.4  Malignant neoplasm: Lower lip, inner aspect
    C00.5  Malignant neoplasm: Lip, unspecified, inner aspect
    C00.6  Malignant neoplasm: Commissure of lip
    C00.8  Malignant neoplasm: Overlapping lesion of lip
    C00.9  Malignant neoplasm: Lip, unspecified
  C01  Malignant neoplasm of base of tongue
  C02  Malignant neoplasm of other and unspecified parts of tongue
    C02.0  Malignant neoplasm: Dorsal surface of tongue
    C02.1  Malignant neoplasm: Border of tongue
    C02.2  Malignant neoplasm: Ventral surface of tongue
    C02.3  Malignant neoplasm: Anterior two-thirds of tongue, part unspecified
    C02.4  Malignant neoplasm: Lingual tonsil
    C02.8  Malignant neoplasm: Overlapping lesion of tongue
    C02.9  Malignant neoplasm: Tongue, unspecified
  C03  Malignant neoplasm of gum
    C03.0  Malignant neoplasm: Upper gum
    C03.1  Malignant neoplasm: Lower gum
    C03.9  Malignant neoplasm: Gum, unspecified
  C04  Malignant neoplasm of floor of mouth
    C04.0  Malignant neoplasm: Anterior floor of mouth
    C04.1  Malignant neoplasm: Lateral floor of mouth
    C04.8  Malignant neoplasm: Overlapping lesion of floor of mouth
    C04.9  Malignant neoplasm: Floor of mouth, unspecified
  C05  Malignant neoplasm of palate
    C05.0  Malignant neoplasm: Hard palate
    C05.1  Malignant neoplasm: Soft palate
    C05.2  Malignant neoplasm: Uvula
    C05.8  Malignant neoplasm: Overlapping lesion of palate
    C05.9  Malignant neoplasm: Palate, unspecified
  C06  Malignant neoplasm of other and unspecified parts of mouth
    C06.0  Malignant neoplasm: Cheek mucosa
    C06.1  Malignant neoplasm: Vestibule of mouth
    C06.2  Malignant neoplasm: Retromolar area
    C06.8  Malignant neoplasm: Overlapping lesion of other and unspecified parts of mouth
    C06.9  Malignant neoplasm: Mouth, unspecified
  C07  Malignant neoplasm of parotid gland
  C08  Malignant neoplasm of other and unspecified major salivary glands
    C08.0  Malignant neoplasm: Submandibular gland
    C08.1  Malignant neoplasm: Sublingual gland
    C08.8  Malignant neoplasm: Overlapping lesion of major salivary glands
    C08.9  Malignant neoplasm: Major salivary gland, unspecified
  C09  Malignant neoplasm of tonsil
    C09.0  Malignant neoplasm: Tonsillar fossa
    C09.1  Malignant neoplasm: Tonsillar pillar (anterior)(posterior)
    C09.8  Malignant neoplasm: Overlapping lesion of tonsil
    C09.9  Malignant neoplasm: Tonsil, unspecified
  C10  Malignant neoplasm of oropharynx
    C10.0  Malignant neoplasm: Vallecula
    C10.1  Malignant neoplasm: Anterior surface of epiglottis
    C10.2  Malignant neoplasm: Lateral wall of oropharynx
    C10.3  Malignant neoplasm: Posterior wall of oropharynx
    C10.4  Malignant neoplasm: Branchial cleft
    C10.8  Malignant neoplasm: Overlapping lesion of oropharynx
    C10.9  Malignant neoplasm: Oropharynx, unspecified
  C11  Malignant neoplasm of nasopharynx
    C11.0  Malignant neoplasm: Superior wall of nasopharynx
    C11.1  Malignant neoplasm: Posterior wall of nasopharynx
    C11.2  Malignant neoplasm: Lateral wall of nasopharynx
    C11.3  Malignant neoplasm: Anterior wall of nasopharynx
    C11.8  Malignant neoplasm: Overlapping lesion of nasopharynx
    C11.9  Malignant neoplasm: Nasopharynx, unspecified
  C12  Malignant neoplasm of piriform sinus
  C13  Malignant neoplasm of hypopharynx
    C13.0  Malignant neoplasm: Postcricoid region
    C13.1  Malignant neoplasm: Aryepiglottic fold, hypopharyngeal aspect
    C13.2  Malignant neoplasm: Posterior wall of hypopharynx
    C13.8  Malignant neoplasm: Overlapping lesion of hypopharynx
    C13.9  Malignant neoplasm: Hypopharynx, unspecified
  C14  Malignant neoplasm of other and ill-defined sites in the lip, oral cavity and pharynx
    C14.0  Malignant neoplasm: Pharynx, unspecified
    C14.2  Malignant neoplasm: Waldeyer ring
    C14.8  Malignant neoplasm: Overlapping lesion of lip, oral cavity and pharynx
C15-C26  Malignant neoplasms of digestive organs
  C15  Malignant neoplasm of oesophagus
    C15.0  Malignant neoplasm: Cervical part of oesophagus
    C15.1  Malignant neoplasm: Thoracic part of oesophagus
    C15.2  Malignant neoplasm: Abdominal part of oesophagus
    C15.3  Malignant neoplasm: Upper third of oesophagus
    C15.4  Malignant neoplasm: Middle third of oesophagus
    C15.5  Malignant neoplasm: Lower third of oesophagus
    C15.8  Malignant neoplasm: Overlapping lesion of oesophagus
    C15.9  Malignant neoplasm: Oesophagus, unspecified
  C16  Malignant neoplasm of stomach
    C16.0  Malignant neoplasm: Cardia
    C16.1  Malignant neoplasm: Fundus of stomach
    C16.2  Malignant neoplasm: Body of stomach
    C16.3  Malignant neoplasm: Pyloric antrum
    C16.4  Malignant neoplasm: Pylorus
    C16.5  Malignant neoplasm: Lesser curvature of stomach, unspecified
    C16.6  Malignant neoplasm: Greater curvature of stomach, unspecified
    C16.8  Malignant neoplasm: Overlapping lesion of stomach
    C16.9  Malignant neoplasm: Stomach, unspecified
  C17  Malignant neoplasm of small intestine
    C17.0  Malignant neoplasm: Duodenum
    C17.1  Malignant neoplasm: Jejunum
    C17.2  Malignant neoplasm: Ileum
    C17.3  Malignant neoplasm: Meckel diverticulum
    C17.8  Malignant neoplasm: Overlapping lesion of small intestine
    C17.9  Malignant neoplasm: Small intestine, unspecified
  C18  Malignant neoplasm of colon
    C18.0  Malignant neoplasm: Caecum
    C18.1  Malignant neoplasm: Appendix
    C18.2  Malignant neoplasm: Ascending colon
    C18.3  Malignant neoplasm: Hepatic flexure
    C18.4  Malignant neoplasm: Transverse colon
    C18.5  Malignant neoplasm: Splenic flexure
    C18.6  Malignant neoplasm: Descending colon
    C18.7  Malignant neoplasm: Sigmoid colon
    C18.8  Malignant neoplasm: Overlapping lesion of colon
    C18.9  Malignant neoplasm: Colon, unspecified
  C19  Malignant neoplasm of rectosigmoid junction
  C20  Malignant neoplasm of rectum
  C21  Malignant neoplasm of anus and anal canal
    C21.0  Malignant neoplasm: Anus, unspecified
    C21.1  Malignant neoplasm: Anal canal
    C21.2  Malignant neoplasm: Cloacogenic zone
    C21.8  Malignant neoplasm: Overlapping lesion of rectum, anus and anal canal
  C22  Malignant neoplasm of liver and intrahepatic bile ducts
    C22.0  Malignant neoplasm: Liver cell carcinoma
    C22.1  Malignant neoplasm: Intrahepatic bile duct carcinoma
    C22.2  Malignant neoplasm: Hepatoblastoma
    C22.3  Malignant neoplasm: Angiosarcoma of liver
    C22.4  Malignant neoplasm: Other sarcomas of liver
    C22.7  Malignant neoplasm: Other specified carcinomas of liver
    C22.9  Malignant neoplasm: Liver, unspecified
  C23  Malignant neoplasm of gallbladder
  C24  Malignant neoplasm of other and unspecified parts of biliary tract
    C24.0  Malignant neoplasm: Extrahepatic bile duct
    C24.1  Malignant neoplasm: Ampulla of Vater
    C24.8  Malignant neoplasm: Overlapping lesion of biliary tract
    C24.9  Malignant neoplasm: Biliary tract, unspecified
  C25  Malignant neoplasm of pancreas
    C25.0  Malignant neoplasm: Head of pancreas
    C25.1  Malignant neoplasm: Body of pancreas
    C25.2  Malignant neoplasm: Tail of pancreas
    C25.3  Malignant neoplasm: Pancreatic duct
    C25.4  Malignant neoplasm: Endocrine pancreas
    C25.7  Malignant neoplasm: Other parts of pancreas
    C25.8  Malignant neoplasm: Overlapping lesion of pancreas
    C25.9  Malignant neoplasm: Pancreas, unspecified
  C26  Malignant neoplasm of other and ill-defined digestive organs
    C26.0  Malignant neoplasm: Intestinal tract, part unspecified
    C26.1  Malignant neoplasm: Spleen
    C26.8  Malignant neoplasm: Overlapping lesion of digestive system
    C26.9  Malignant neoplasm: Ill-defined sites within the digestive system
C30-C39  Malignant neoplasms of respiratory and intrathoracic organs
  C30  Malignant neoplasm of nasal cavity and middle ear
    C30.0  Malignant neoplasm: Nasal cavity
    C30.1  Malignant neoplasm: Middle ear
  C31  Malignant neoplasm of accessory sinuses
    C31.0  Malignant neoplasm: Maxillary sinus
    C31.1  Malignant neoplasm: Ethmoidal sinus
    C31.2  Malignant neoplasm: Frontal sinus
    C31.3  Malignant neoplasm: Sphenoidal sinus
    C31.8  Malignant neoplasm: Overlapping lesion of accessory sinuses
    C31.9  Malignant neoplasm: Accessory sinus, unspecified
  C32  Malignant neoplasm of larynx
    C32.0  Malignant neoplasm: Glottis
    C32.1  Malignant neoplasm: Supraglottis
    C32.2  Malignant neoplasm: Subglottis
    C32.3  Malignant neoplasm: Laryngeal cartilage
    C32.8  Malignant neoplasm: Overlapping lesion of larynx
    C32.9  Malignant neoplasm: Larynx, unspecified
  C33  Malignant neoplasm of trachea
  C34  Malignant neoplasm of bronchus and lung
    C34.0  Malignant neoplasm: Main bronchus
    C34.1  Malignant neoplasm: Upper lobe, bronchus or lung
    C34.2  Malignant neoplasm: Middle lobe, bronchus or lung
    C34.3  Malignant neoplasm: Lower lobe, bronchus or lung
    C34.8  Malignant neoplasm: Overlapping lesion of bronchus and lung
    C34.9  Malignant neoplasm: Bronchus or lung, unspecified
  C37  Malignant neoplasm of thymus
  C38  Malignant neoplasm of heart, mediastinum and pleura
    C38.0  Malignant neoplasm: Heart
    C38.1  Malignant neoplasm: Anterior mediastinum
